Text mining of the figure suggests these Homo sapiens genes: HDAC1, FASN, CTNNB1, MUC2, CLDN1

Caption: The schematic shows FXR-centered bile acid signaling and butyrate-linked GPR41/43-CaMKII-HDAC1-CREB signaling. It also includes the miR-29a/PPAR-γ and SHP/SREBP-1c/Wnt/β-catenin branches, together with Th1 cell, M2-macrophage, hepatic stellate cell, adipocyte, and intestinal barrier components. ACC, acetyl-CoA carboxylase; CaMKII, calcium/calmodulin-dependent protein kinase II; CLDN1, claudin-1; CREB, cAMP response element-binding protein; FASN, fatty acid synthase; FXR, farnesoid X receptor; GPR41/43, G protein-coupled receptor 41/43; HDAC1, histone deacetylase 1; HIF, hypoxia-inducible factor; HSC, hepatic stellate cell; IFN-γ, interferon-γ; IL-2, interleukin-2; MUC2, mucin 2; miR-29a, microRNA-29a; M2, M2 macrophage; PHD, prolyl hydroxylase domain-containing protein; PPAR-γ, peroxisome proliferator-activated receptor-γ; SCD1, stearoyl-CoA desaturase 1; SHP, small heterodimer partner; SREBP-1c, sterol regulatory element-binding protein 1c; Th1, T helper 1; Wnt, Wingless/Integrated; Wnt3a, Wnt family member 3A; ↓, decrease; ↑, increase. Created using Figdraw
Paper: The Multifaceted Roles of Gut Microbiota and Their Metabolites in Metabolic Dysfunction-associated Steatotic Liver Disease: A Literature Review. Yunqi Zhang, et al. J Clin Transl Hepatol. 2026 May 28;14(5). PMC13247708, F1
Pathway figure: Butyrate- and bile acid-associated pathways in MASLD
